CHRNA7 (Homo sapiens): relations recorded in Comparative Toxicogenomics Database
Pathway Commons computed the links between genes from records about chemicals. Many just mean that two genes share a chemical or a treatment in the cited papers.

CHRNA7 catalyses a step that precedes the step catalysed by PTH [PMID 15891005, 21051662, 21715663]; VDR [PMID 15883634, 16048257, 21051662, 21715663].
CHRNA7 changes the state of ADRA1A [PMID 8183249, 15672411, 17498763, 20030735]; ADRA1B [PMID 17498763, 20030735]; ADRA1D [PMID 8183249, 17498763, 20030735]; ADRA2A [PMID 17498763, 20030735]; ADRA2B [PMID 17498763, 20030735]; ADRA2C [PMID 17498763, 20030735]; ADRB1 [PMID 8096834, 14730417, 17498763]; ADRB2 [PMID 12920204, 14730417, 17498763]; ADRB3 [PMID 1682311, 7815362, 14730417, 17498763]; AKT1 [PMID 35929799]; ALG2 [PMID 18997320, 21051662, 21715663]; ALOX5 [PMID 7577949, 21051662, 21715663]; ALPP [PMID 16815919, 21051662, 21715663]; ANXA5 [PMID 11578147, 16076491, 21051662, 21715663]; AOC1 [PMID 12072962, 21051662, 21715663]; BID [PMID 19284563, 21051662, 21715663]; CALM1 [PMID 1309948, 2457808, 2844759, 5961668, 6122609, 6218823 and 68 more]; CAPN1 [PMID 21051662, 21715663, 31398423]; CASR [PMID 21051662, 21715663]; CDK5R1 [PMID 18242949, 21051662, 21715663]; CP [PMID 17242517, 21051662, 21715663]; F8 [PMID 11513607, 21051662, 21715663]; GABBR1 [PMID 15627515, 21051662, 21715663]; GABBR2 [PMID 15627515, 21051662, 21715663]; GAST [PMID 9277405, 21051662, 21715663].
CHRNA7 changes the state of GSK3B [PMID 21715663]; IL1B [PMID 21051662, 21320518, 21715663]; IL2 [PMID 21051662, 21320518, 21715663]; INS [PMID 17498763]; ITGB1BP2 [PMID 21051662, 21715663, 23184943]; ITIH1 [PMID 16768462, 21051662, 21715663]; ITIH2 [PMID 16768462, 21051662, 21715663]; JAK2 [PMID 21715663]; MAPK1 [PMID 18448488]; MAPK3 [PMID 18448488]; MAPT [PMID 21715663]; MARCO [PMID 18836211, 21051662, 21715663]; MGP [PMID 18369157, 21051662, 21715663]; MMP2 [PMID 21051662, 21715663, 22314268]; MMP9 [PMID 21051662, 21715663, 22314268]; OCLN [PMID 11054866, 21051662, 21715663]; PARP1 [PMID 17498763, 36423730]; PCDH19 [PMID 18469813, 21051662, 21715663]; PRL [PMID 6197504, 21051662, 21715663]; PRLR [PMID 6197504, 21051662, 21715663]; PTK2 [PMID 10640419, 10728402, 11054866, 17498763, 19135123, 21051662 and 2 more]; RAF1 [PMID 16862215]; RB1 [PMID 16862215]; RYR1 [PMID 15381065, 15628869, 21051662, 21715663]; S100A13 [PMID 16766622, 21051662, 21715663].
CHRNA7 changes the state of S100A2 [PMID 17239974, 21051662, 21715663]; S100A8 [PMID 17050004, 21051662, 21715663]; S100A9 [PMID 17050004, 21051662, 21715663]; SOD1 [PMID 17498763, 21051662, 21715663, 23612299]; STAT3 [PMID 18448488]; SUGT1 [PMID 21051662, 21715663, 23184943]; TJP1 [PMID 11054866, 21051662, 21715663]; TNFAIP6 [PMID 16768462, 21051662, 21715663]; TNNC1 [PMID 1309948, 2457808, 2844759, 5961668, 6218823, 8107964 and 53 more]; UMOD [PMID 21051662, 21715663, 35263610]; WNT5A [PMID 21051662, 21715663, 24658506].
CHRNA7 controls expression of CDK1 [PMID 35929799]; CHRNA5 [PMID 18450646]; CSNK2A1 [PMID 35929799]; DBH [PMID 17498763]; GATA2 [PMID 18450646]; GSK3B [PMID 21715663]; ITGA2B [PMID 21385097]; ITGB3 [PMID 21385097]; SLBP [PMID 35929799]; TH [PMID 17498763].
CHRNA7 controls production of (R)-adrenaline [PMID 17498763].
CHRNA7 has its expression controlled by APP [PMID 29341888]; CHRNA3 [PMID 18450646]; GATA2 [PMID 18450646]; GATA4 [PMID 24089524]; GATA6 [PMID 24089524]; MAPK1; MAPK3.
CHRNA7 has its state changed by ACHE [PMID 12626641, 19287501, 22240983, 22542756]; ALB [PMID 12626641, 26902639, 31362050]; BCHE [PMID 12626641, 23178380]; BDNF [PMID 12626641, 30200437]; CHD8 [PMID 12626641, 34259569]; CSF3 [PMID 9018096, 12626641, 19287501, 19498423]; CYP2A6 [PMID 9336329, 10082212, 10216184, 10668854, 10999944, 11259349 and 22 more]; CYP2B6 [PMID 10082212, 12488541]; DEK [PMID 12626641, 19287501, 19498423, 28558019]; MTHFR [PMID 12626641]; NAT1 [PMID 10082212, 25156213]; PON1 [PMID 12626641, 21329748, 21807078, 22414384, 31981688]; SLURP1 [PMID 12626641, 24365495].
CHRNA7 is affected by (+)-beta-thujone [PMID 28395994]; (-)-cotinine; (-)-lobeline; 1,1-dimethyl-4-phenylpiperazinium iodide [PMID 10082212, 10216184]; 13-desmethylspirolide C; 3,4-methylenedioxymethamphetamine [PMID 20132834]; 4-(N-nitrosomethylamino)-1-(3-pyridyl)butan-1-one [PMID 17459420, 19027725]; Ca ++ [PMID 21715663]; Desformylflustrabromine [PMID 21905680]; LY294002 [PMID 21715663]; Licochalcone B [PMID 33647349]; Mecamylamine [PMID 21715663]; Mivacurium [PMID 16931985]; Nicotine [PMID 9336329, 10082212, 10216184, 12628473, 14500745, 17135361 and 18 more]; PNU-282987 [PMID 21703337]; Resveratrol [PMID 23557933]; SB-202190 [PMID 18450646]; U0126 [PMID 29341888]; acetylcholine [PMID 9397513, 10082212, 14608492, 15885267, 16533908, 16931985 and 7 more]; aflatoxin B1 [PMID 27153756]; atracurium [PMID 16931985]; benzo[a]pyrene [PMID 27901495]; bisphenol A [PMID 25181051, 26364221, 31715268]; butanal [PMID 26079696]; cannabidiol [PMID 24140434].
CHRNA7 is affected by carbachol [PMID 10216184, 21703337, 29248576]; choline [PMID 10082212, 11600638, 28395994]; cisatracurium [PMID 16931985]; cisplatin [PMID 27392435]; cytisine [PMID 10216184]; dihydro-beta-erythroidine [PMID 10082212]; dinophysistoxin 1 [PMID 28939011]; doxorubicin [PMID 29803840]; epibatidine [PMID 29248576]; imidacloprid [PMID 9397513, 34628512]; lovastatin [PMID 29341888]; methyllycaconitine [PMID 9336329, 10216184, 12626641, 21051662, 21703337, 21715663 and 2 more]; methylmercury chloride [PMID 37210002]; pancuronium [PMID 16931985]; paracetamol [PMID 29067470]; propanal [PMID 26079696]; rocuronium [PMID 16931985]; rotenone [PMID 37210002]; sodium arsenite [PMID 28589171]; tetrachloroethene [PMID 15885267]; toluene [PMID 15885267]; tubocurarine [PMID 10216184, 16931985]; urethane [PMID 28818685]; valproic acid [PMID 37210002]; vecuronium bromide [PMID 16931985].
CHRNA7 is in a complex with GATA4; GATA6; SP1.